JWS Online model palini1


The SBML for this model was obtained from the BioModels database (BioModels ID: BIOMD0000000325) Biomodels notes: Ligand concentration response curve as in figure 1B of the publication. All calculation were performed using Copasi v4.6.33. Two logarithmic parameter scans over the the given ligand range with steady state determination were combined in the graph. For the low activity state, the systems initial conditions were taken from the steady state values at L = 0.001, for the high activity from L = 0.2. JWS Online curation: This model was curated by reproducing the figures as described in the BioModels Notes. No additional changes were made.

Synthetic conversion of a graded receptor signal into a tunable, reversible switch.

  • Santhosh Palani
  • Casim A Sarkar
Mol. Syst. Biol. 2011; 7 : 480
Abstract
The ability to engineer an all-or-none cellular response to a given signaling ligand is important in applications ranging from biosensing to tissue engineering. However, synthetic gene network 'switches' have been limited in their applicability and tunability due to their reliance on specific components to function. Here, we present a strategy for reversible switch design that instead relies only on a robust, easily constructed network topology with two positive feedback loops and we apply the method to create highly ultrasensitive (n(H)>20), bistable cellular responses to a synthetic ligand/receptor complex. Independent modulation of the two feedback strengths enables rational tuning and some decoupling of steady-state (ultrasensitivity, signal amplitude, switching threshold, and bistability) and kinetic (rates of system activation and deactivation) response properties. Our integrated computational and synthetic biology approach elucidates design rules for building cellular switches with desired properties, which may be of utility in engineering signal-transduction pathways.

Compartments (id, dimensions, size)
cell 3.0 1.0
Species (id, initial quantity, compartment)
A 0.0 cell
C 0.0 cell
I 1.0 cell
L 0.1 cell
R 1.0 cell
X 0.0 cell

Reactions (id, equation, then rate law)
A_degradation A > ∅

cell * kdegA * A
C_I_binding C + I = X

cell * (k1 * C * I - k2 * X)
C_degradation C > ∅

cell * kdegC * C
I_activation X > C + A

cell * k3 * X
I_degradation I > ∅

cell * kdegI * I
I_expression ∅ > I

cell * (BI + TFs * A / (KD + A))
R_L_binding R + L = C

cell * (kon * L * R - koff * C)
R_degradation R > ∅

cell * kdegR * R
R_expression ∅ > R

cell * (BR + Rs * A / (KD + A))
X_degradation X > ∅

cell * kdegX * X

Global parameters

Id Value
BI 0.005
BR 0.005
KD 200.0
Rs 3.0
TFs 3.0
k1 1.0
k2 5.0
k3 45.0
kdegA 0.005
kdegC 0.01
kdegI 0.005
kdegR 0.005
kdegX 0.005
koff 0.05
kon 0.001

Local parameters

Id Value Reaction

Assignment rules

Rate rules

Algebraic rules

Trigger Assignments